MNXR134306: Pregnenolone:NADP+ 3-oxidoreductase

Reaction: H(+) (MNXM1) + progesterone (MNXM730474) + NADPH (MNXM738702) = NADP(+) (MNXM5) + pregnenolone (MNXM735193)
Mass and charge balanced.
Compounds:
- H(+) (MNXM1; mnx:PROTON), H, charge 1, SMILES [H+]
- progesterone (MNXM730474; chebi:17026), C21H30O2, charge 0, SMILES CC(=O)[C@H]1CC[C@H]2[C@@H]3CCC4=CC(=O)CC[C@]4(C)[C@H]3CC[C@]12C
- NADPH (MNXM738702; chebi:57783), C21H26N7O17P3, charge -4, SMILES NC(=O)C1=CN([C@@H]2O[C@H](COP(=O)([O-])OP(=O)([O-])OC[C@H]3O[C@@H](N4C=NC5=C4N=CN=C5N)[C@H](OP(=O)([O-])[O-])[C@@H]3O)[C@@H](O)[C@H]2O)C=CC1
- NADP(+) (MNXM5; chebi:58349), C21H25N7O17P3, charge -3, SMILES NC(=O)C1=CC=C[N+]([C@@H]2O[C@H](COP(=O)([O-])OP(=O)([O-])OC[C@H]3O[C@@H](N4C=NC5=C4N=CN=C5N)[C@H](OP(=O)([O-])[O-])[C@@H]3O)[C@@H](O)[C@H]2O)=C1
- pregnenolone (MNXM735193; chebi:16581), C21H32O2, charge 0, SMILES CC(=O)[C@H]1CC[C@H]2[C@@H]3CC=C4C[C@@H](O)CC[C@]4(C)[C@H]3CC[C@]12C
EC numbers: 1.1.1.145 (3beta-hydroxy-Delta(5)-steroid dehydrogenase); 5.3.3.1 (steroid Delta-isomerase)

The same reaction in each source database:
- ModelSEED rxn01587 (Pregnenolone:NADP+ 3-oxidoreductase): NADP + Pregnenolone = NADPH + H+ + Progesterone
